Pathway figure: Biological functions of the complement system
Paper: The Lectin Pathway of Complement and Rheumatic Heart Disease. Marcia Holsbach Beltrame, et al. Front Pediatr. 2014;2:148. PMC4300866, F1
Possible Homo sapiens genes, matched automatically to the figure's text: C3, CR2, BCR, CR1, C4B, C9
Possible Mus musculus genes, matched automatically to the figure's text: C3, Cr2, ag, Bcr, C4b, C9

Caption: Biological functions of the complement system. Inflammation: the activation of the complement system generates many anaphylatoxins, among which C3a, C4a, and C5a. The binding of C3a, C4a, and C5a to receptors on mast cells and basophils leads to the release of histamine and other vasoactive mediators. In response to the activation by anaphylatoxins, neutrophils release prostaglandins (PG), reactive oxygen and nitrogen species (ROS and RNS, respectively) as well as increase the expression of adhesion molecules, and chemokinesis. Monocytes and macrophages show similar response and secrete interleukins 1 and 6 (IL-1 and IL-6). Phagocytosis: iC3b, C4b, and mainly C3b coat microorganisms and immune complexes, having opsonizing activity. Neutrophils and macrophages express complement receptors (CR1, CR2, and CR4), which bind C3b, C4b, and iC3b. This promotes the adherence of the microorganism to phagocytic host cells leading to phagocytosis. B cell activation and differentiation: the recognition of C3-tagged antigen plays an important role in B cell activation and differentiation. Cross-linking between complement receptor 2 (CR2) and B cell receptor (BCR) through C3d–antigen complexes lowers the threshold of B cell activation leading to migration, T cell/B cell interaction and antibody class-switch. Cell lysis: specific antibodies, MBL/ficolins, and spontaneous hydrolysis of C3 activate the complement on the surface of infectious microorganisms and lead to the formation of membrane-attack complexes (MAC), which cause their lysis. Immune complex clearance: immune complexes activate the complement system. The generated C3b binds to the complexes and to CR1 present on the surface of erythrocytes. During erythrocyte traffic through sinusoids in liver and spleen, resident phagocytes remove bound immune complexes leading to their clearance. Apoptotic cell removal: Mannose-binding lectin, ficolins and C1q bind debris of apoptotic cells, which are subsequently removed through binding to the C1qR and CR1 receptors on phagocytic cells.
